Organism: Balaenoptera acutorostrata (Common minke whale) (Balaena rostrata)

Member: Cytochrome P450 1A1, gene CYP1A1, UniProt Q3LFU0, EC 1.14.14.1, 4.2.1.152
  an alcohol + oxidized [NADPH--hemoprotein reductase] + H2O + H(+) => an organic molecule + reduced [NADPH--hemoprotein reductase] + O2 [RHEA:17149]
  estrone + reduced [NADPH--hemoprotein reductase] + O2 => 2-hydroxyestrone + oxidized [NADPH--hemoprotein reductase] + H2O + H(+) [RHEA:47208]
  estrone + reduced [NADPH--hemoprotein reductase] + O2 => 4-hydroxyestrone + oxidized [NADPH--hemoprotein reductase] + H2O + H(+) [RHEA:47292]
  estrone + reduced [NADPH--hemoprotein reductase] + O2 => 6alpha-hydroxyestrone + oxidized [NADPH--hemoprotein reductase] + H2O + H(+) [RHEA:47308]
  estrone + reduced [NADPH--hemoprotein reductase] + O2 => 15alpha-hydroxyestrone + oxidized [NADPH--hemoprotein reductase] + H2O + H(+) [RHEA:47312]
  estrone + reduced [NADPH--hemoprotein reductase] + O2 => 16alpha-hydroxyestrone + oxidized [NADPH--hemoprotein reductase] + H2O + H(+) [RHEA:47204]
  17beta-estradiol + reduced [NADPH--hemoprotein reductase] + O2 => 2-hydroxy-17beta-estradiol + oxidized [NADPH--hemoprotein reductase] + H2O + H(+) [RHEA:47212]
  17beta-estradiol + reduced [NADPH--hemoprotein reductase] + O2 => 4-hydroxy-17beta-estradiol + oxidized [NADPH--hemoprotein reductase] + H2O + H(+) [RHEA:47280]
  17beta-estradiol + reduced [NADPH--hemoprotein reductase] + O2 => 6alpha-hydroxy-17beta-estradiol + oxidized [NADPH--hemoprotein reductase] + H2O + H(+) [RHEA:47284]
  17beta-estradiol + reduced [NADPH--hemoprotein reductase] + O2 => 7alpha-hydroxy-17beta-estradiol + oxidized [NADPH--hemoprotein reductase] + H2O + H(+) [RHEA:47288]
  17beta-estradiol + reduced [NADPH--hemoprotein reductase] + O2 => 15alpha-hydroxy-17beta-estradiol + oxidized [NADPH--hemoprotein reductase] + H2O + H(+) [RHEA:47276]
  (5Z,8Z,11Z)-eicosatrienoate + reduced [NADPH--hemoprotein reductase] + O2 => 19-hydroxy-(5Z,8Z,11Z)-eicosatrienoate + oxidized [NADPH--hemoprotein reductase] + H2O + H(+) [RHEA:50076]
  (5Z,8Z,11Z,14Z)-eicosatetraenoate + reduced [NADPH--hemoprotein reductase] + O2 => 16-hydroxy-(5Z,8Z,11Z,14Z)-eicosatetraenoate + oxidized [NADPH--hemoprotein reductase] + H2O + H(+) [RHEA:49972]
  (5Z,8Z,11Z,14Z)-eicosatetraenoate + reduced [NADPH--hemoprotein reductase] + O2 => 17-hydroxy-(5Z,8Z,11Z,14Z)-eicosatetraenoate + oxidized [NADPH--hemoprotein reductase] + H2O + H(+) [RHEA:49968]
  (5Z,8Z,11Z,14Z)-eicosatetraenoate + reduced [NADPH--hemoprotein reductase] + O2 => 18-hydroxy-(5Z,8Z,11Z,14Z)-eicosatetraenoate + oxidized [NADPH--hemoprotein reductase] + H2O + H(+) [RHEA:39811]
  (5Z,8Z,11Z,14Z)-eicosatetraenoate + reduced [NADPH--hemoprotein reductase] + O2 => 19-hydroxy-(5Z,8Z,11Z,14Z)-eicosatetraenoate + oxidized [NADPH--hemoprotein reductase] + H2O + H(+) [RHEA:39759]
  (5Z,8Z,11Z,14Z,17Z)-eicosapentaenoate + reduced [NADPH--hemoprotein reductase] + O2 => 19-hydroxy-(5Z,8Z,11Z,14Z,17Z)-eicosapentaenoate + oxidized [NADPH--hemoprotein reductase] + H2O + H(+) [RHEA:39787]
  (5Z,8Z,11Z,14Z)-eicosatetraenoate + reduced [NADPH--hemoprotein reductase] + O2 => (8R,9S)-epoxy-(5Z,11Z,14Z)-eicosatrienoate + oxidized [NADPH--hemoprotein reductase] + H2O + H(+) [RHEA:49884]
  (5Z,8Z,11Z,14Z)-eicosatetraenoate + reduced [NADPH--hemoprotein reductase] + O2 => (11R,12S)-epoxy-(5Z,8Z,14Z)-eicosatrienoate + oxidized [NADPH--hemoprotein reductase] + H2O + H(+) [RHEA:49880]
  (5Z,8Z,11Z,14Z)-eicosatetraenoate + reduced [NADPH--hemoprotein reductase] + O2 => (14S,15R)-epoxy-(5Z,8Z,11Z)-eicosatrienoate + oxidized [NADPH--hemoprotein reductase] + H2O + H(+) [RHEA:49856]
  (5Z,8Z,11Z,14Z)-eicosatetraenoate + reduced [NADPH--hemoprotein reductase] + O2 => (14R,15S)-epoxy-(5Z,8Z,11Z)-eicosatrienoate + oxidized [NADPH--hemoprotein reductase] + H2O + H(+) [RHEA:49860]
  (5Z,8Z,11Z,14Z,17Z)-eicosapentaenoate + reduced [NADPH--hemoprotein reductase] + O2 => (17R,18S)-epoxy-(5Z,8Z,11Z,14Z)-eicosatetraenoate + oxidized [NADPH--hemoprotein reductase] + H2O + H(+) [RHEA:39779]
  (4Z,7Z,10Z,13Z,16Z,19Z)-docosahexaenoate + reduced [NADPH--hemoprotein reductase] + O2 => (19S,20R)-epoxy-(4Z,7Z,10Z,13Z,16Z)-docosapentaenoate + oxidized [NADPH--hemoprotein reductase] + H2O + H(+) [RHEA:52124]
  (4Z,7Z,10Z,13Z,16Z,19Z)-docosahexaenoate + reduced [NADPH--hemoprotein reductase] + O2 => (19R,20S)-epoxy-(4Z,7Z,10Z,13Z,16Z)-docosapentaenoate + oxidized [NADPH--hemoprotein reductase] + H2O + H(+) [RHEA:52120]
  all-trans-retinol + reduced [NADPH--hemoprotein reductase] + O2 => all-trans-retinal + oxidized [NADPH--hemoprotein reductase] + 2 H2O + H(+) [RHEA:42092]
  all-trans-retinal + reduced [NADPH--hemoprotein reductase] + O2 => all-trans-retinoate + oxidized [NADPH--hemoprotein reductase] + H2O + 2 H(+) [RHEA:42088]
  (13S)-hydroperoxy-(9Z,11E)-octadecadienoate => 13-oxo-(9Z,11E)-octadecadienoate + H2O [RHEA:48716]
  (12S)-hydroperoxy-(5Z,8Z,10E,14Z)-eicosatetraenoate => 12-oxo-(5Z,8Z,10E,14Z)-eicosatetraenoate + H2O [RHEA:37947]
  (15S)-hydroperoxy-(5Z,8Z,11Z,13E)-eicosatetraenoate => 15-oxo-(5Z,8Z,11Z,13E)-eicosatetraenoate + H2O [RHEA:48636]
  (5S)-hydroperoxy-(6E,8Z,11Z,14Z)-eicosatetraenoate => 5-oxo-(6E,8Z,11Z,14Z)-eicosatetraenoate + H2O [RHEA:48632]
  Cofactors: heme
  Location: Endoplasmic reticulum membrane; Peripheral membrane protein. Mitochondrion inner membrane; Peripheral membrane protein. Microsome membrane; Peripheral membrane protein. Cytoplasm
  Evidence for the pathway: by similarity

Pathway: Steroid hormone biosynthesis in Balaenoptera acutorostrata (Common minke whale) (Balaena rostrata).
